EC 1.4.3.4: monoamine oxidase (BRENDA) (part 26 of 32)

Source tissue (continued):
- kidney; Bos taurus, Homo sapiens [Erwin 1967, Dugal 1977, Chimenti 2010a]
- kidney (podocyte, collecting duct); Homo sapiens [Ramonet 2003]
- Langerhans cell; Homo sapiens [Ramonet 2003]
- Langerhans cell (alpha cells); Homo sapiens [Ramonet 2003]
- larva (development of MAO expression follows a similar time course as the serotonin system); Danio rerio [Sallinen 2009]
- liver; Homo sapiens, Bos taurus, Rattus norvegicus, Sus scrofa, Papio hamadryas, Equus caballus, Mus musculus, Papio sp., Neogale vison, Papio anubis, Cyprinus carpio, Rana temporaria, Pelophylax ridibundus, Coregonus lavaretus ludoga, Pusa hispida ladogensis, Lampetra fluviatilis, Huso huso, Acipenser gueldenstaedtii, Acipenser persicus, Acipenser stellatus, Katsuwonus pelamis, Oncorhynchus keta [Newton-Vinson 2000, Li 2002, Nandigama 2001, Balsa 1991, Ramsay 1991a, Oreland 1971, Veryovkina 1972, Tipton 1971, Houslay 1974, Akopyan 1972, Norstrand 1973, Dennick 1977, Stadt 1982, McCauley 1978, Inagaki 1986, Pohl 1983, Youdim 1987, Husain 1982, Weyler 1981, Salach 1979, Minamiura 1978, Sablin 1998, Ramsay 2002, Edmondson 2004, Ucar 2002]
- liver; further papers [Lee 2002, Binda 2004b, Binda 2002, Dittmann 2004, Binda 2003, Ucar 2005, Jones 2005, Ochiai 2006, Vintem 2005, Rimoldi 2005, Vlok 2006, Hubalek 2005, Bertini 2005, Palaska 2008, van den Berg 2007, Gökhan-Kelekci 2007, Ogunrombi 2008, Kay 2007, Olsen 2008, Sunal 2007, Ogunrombi 2007, Ramadan 2007, Dunn 2008, Wang 2009b, Saba 2009]
- liver; further papers [Iagodina 2008, Shen 2010, Edmondson 2009, Manley-King 2009, Goekhan-Kelekci 2009, Strydom 2010, Chimenti 2010a, Sugimoto 2010, Milczek 2011, Yagodina 2010, Basova 2011, Basova 2013a, Yagodina 2013a, Koc 2014, Yagodina 2013b, Basova 2013b, Basova 2015]
- lung; Homo sapiens [Ramonet 2003]
- lymph vessel (endothelial cells); Homo sapiens [Ramonet 2003]
- lymphocyte (MAO B is the only isoform in platelets and lymphocytes); Homo sapiens [Bortolato 2008]
- lymphocyte (predominantly B form); Homo sapiens [Balsa 1989]
- meningioma cell (activity selectively increases in MAO-B activity in human gliomas when compared with meningiomas or non-tumoural tissue); Homo sapiens [Gabilondo 2008]
- mesolimbic dopaminergic system (monoamine oxidase A promoter is regulated by the circadian-clock components BMAL1, NPAS2, and PER2. A mutation in the clock gene Per2 in mice leads to reduced expression and activity of MAOA in the mesolimbic dopaminergic system); Mus musculus [Hampp 2008]
- mycelium; Aspergillus niger [Schilling 1995]
- neuroblastoma cell; Homo sapiens [Wu 2009]
- neuroblastoma cell (SK-N-BE(2)-C); Homo sapiens [Ou 2006]
- neuronal cell; Homo sapiens [Chaudhuri 2013]
- nucleus accumbens; Rattus norvegicus [Perez-Neri 2009]
- pancreas (acinar cells, entroacinar cells, follicular cells and parafolicular cells); Homo sapiens [Ramonet 2003]
- pancreatic acinar cell; Homo sapiens [Ramonet 2003]
- pancreatic alpha cell; Homo sapiens [Ramonet 2003]
- pancreatic beta cell; Homo sapiens [Ramonet 2003]
- pineal gland (MAOA activity and gene expression is upregulated in different brain areas of Alzheimer's disease patients, including the pineal gland. Increased pineal MAOA activity might contribute to the reduced pineal melatonin production in Alzheimer's disease. Alzheimer's disease patients carrying long MAOA-VNTR genotype (consisting of 3.5- or 4-repeat alleles) show higher MAOA gene expression and activity than the short-genotyped Alzheimer's disease patients (i.e., 3-repeat allele). MAOA-VNTR affects the activity and gene expression of MAOA in the brain of Alzheimer's disease patients, and is involved in the changes of monoamine metabolism); Homo sapiens [Wu 2007]
- placenta; Homo sapiens [Weyler 1985, Ramsay 1991b, Dittmann 2004, Rimoldi 2005]
- placenta (MAO A is prevalent in fibroblasts and placental tissue); Homo sapiens [Bortolato 2008]
- placenta (MAO-A); Homo sapiens [Edmondson 2009]
- plasma; Sus scrofa [Lindström 1974]
- pneumocyte; Homo sapiens [Ramonet 2003]
- podocyte; Homo sapiens [Ramonet 2003]
- prostate gland (is highly expressed in basal cells of the normal prostatic epithelium and in poorly differentiated, aggressive prostate cancer); Homo sapiens [Zhao 2009]
- proximal tubule; Homo sapiens [Ramonet 2003]
- renal cortex; Rattus norvegicus [Guimaraes 2003]
- seedling; Avena sativa [Zhang 2012]
- shoot; Narcissus tazetta [Cui 2013]
- SK-N-BE(2)C cell (male cell line); Homo sapiens [Wu 2009]
- skin fibroblast (from females. The MAO-A gene is expressed from only one of the two alleles in each female cell); Homo sapiens [Nordquist 2007]
- smooth muscle (of duodenum, lung, blood vessels, spleen); Homo sapiens [Ramonet 2003]
- spleen; Sus scrofa, Homo sapiens [Inagaki 1986, Ramonet 2003]
- striatum; Mus musculus, Homo sapiens [Petzer 2009]

Post-translational modification:
- enzyme is bound to the mitochondria by acidic phospholipids, soluble enzyme can form complexes with such phospholipids; Sus scrofa [Oreland 1971]
- lipid binding can cause significant alterations in properties of the enzyme; Homo sapiens [Tipton 1973]
- lipid environment is essential for enzymatic activity, lipid microenvironment may regulate the mode of action of the enzyme in the mitochondrial outer membrane; Sus scrofa [Inagaki 1986]
- the lipid enviroment appears to be an indispensable prerequisite for proper enzyme activity; Bos taurus [Pohl 1983]
- acetylated protein (the amino-terminal Met is cleaved from the protein on processing the nascent polypeptide chain and the resulting N-terminal serine is acetylated both in the recombinant human and in the bovine enzymes); Homo sapiens [Edmondson 2004]
- acetylated protein (the amino-terminal Met residue remains with the protein and is N-acetylated); Homo sapiens [Edmondson 2004]
- flavoprotein; Homo sapiens, Rattus norvegicus [Upadhyay 2008c, Binda 2008, Gooden 2008, Wang 2009a, Milczek 2008, Wang 2009b]
- phosphoprotein (MAO A is phosphorylated at Ser209, which does not play a role in enzyme regulation, overview); Homo sapiens [Wang 2009a]

Variants:
- MAO-A chimeric form containing the N-terminus of MAO-B, the first 36 acid sequence, do not significantly differ in their affinity for 5-hydroxytryptamine and phenylethylamine, MAO-B chimeric form containing the N-terminus of MAO-A , the first 45 acid sequence, but kinetic properties could not be detemined; Homo sapiens [Gottowik 1993]
- construction of transgenic mice lacking monoamine oxidase A. The mice exhibit about 3fold higher rates of central sleep apnea than wild-types, linked to enhanced 5-hydroxytryptamine levels. Acute ondansetron and fluoxetine, and 13-day chronic fluoxetine decreas by 80% the total apnea index in the mutant mice during non-rapid eye movement sleep, with no statistically significant effect on apnea in C3H mice. Our study shows that both drugs reduce the frequency of apneic episodes attributable to increased monoamine levels in this model of MAOA deficiency, phenotypes, detailed overview; Mus musculus [Real 2009]
- determination of single nucleotide polymorphisms in the MAOA gene, the most frequent haplotype AGG contains rs5906883, rs1137070, and rs3027407 in autism spectrum disorder, ASD; Homo sapiens [Yoo 2009]
- the variant D9 exhibits the highest activity for most substrates and is applied to the deracemisation of a comprehensive set of selected primary amines. In all cases, excellent enantioselectivity is achieved (enantiomeric excess is higher than 99%) with moderate to good yields (55-80%); Aspergillus niger [Herter 2018]
- C374A (mutation of surface cysteine 374 to alanine alters substrate turnover and inactivation by cyclopropylamines); Homo sapiens [Vintem 2005]
- C397A (expressed protein catalytically inactive); Homo sapiens [Gottowik 1993]
- C397H (expressed protein catalytically inactive); Homo sapiens [Gottowik 1993]
- C406A (MAO-A, Km for serotonin and tyramine not altered); Rattus norvegicus [Hiro 1996]
- D123A (2.4fold increase in Km-value for phenylethylamine, 3.3fold increase in IC50-value for clorgyline, 3.3fold increase in IC50-value for deprenyl); Homo sapiens [Geha 2002]
- D132A (2.2fold increase in Km-value for serotonin,1.8fold increase in IC50-value for clorgyline, 3.9fold increase in IC50-value for deprenyl); Homo sapiens [Geha 2002]
- E142K (a MAOB mutant); Homo sapiens [Upadhyay 2008c]
- I199A (mutant of MAO-B, shows reduced inhibition by (E)-5-styrylisatin and (E)-6-styrylisatin compared to wild-type MAO-B); Homo sapiens [Van der Walt 2009]
- I199A (the mutant exhibits catalytic properties with 4fold increased amine Km but unaltered kcat values); Homo sapiens [Milczek 2011]
- I199A/Y326A (the mutant exhibits catalytic properties with 75fold increased amine Km but unaltered kcat values. The mutant shows inhibitor binding properties more similar to those of isoform MAO A than to isoform MAO B. Benzylamine is a poor substrate for the double mutant); Homo sapiens [Milczek 2011]
- I199F (the bulky Phe side chain impedes such conformational flexibility, reduces the space of the entrance cavity and interferes with the binding of MAO B-specific inhibitors); Homo sapiens [Edmondson 2009]
- K151E (a MAOA mutant); Homo sapiens [Upadhyay 2008c]
- K296A (no activity with phenylethylamine); Homo sapiens [Geha 2002]
- K305A (no detectable activity with serotonin); Homo sapiens [Geha 2002]
- S209A (site-directed mutagenesis of the phosphorylation site. The MAO A S209A mutant exhibits similar catalytic properties to those of wild-type enzyme, its catalytic activity is reduced by 1.5-3.7fold compared to the wild-type MAO A); Homo sapiens [Wang 2009a]
- S209E (site-directed mutagenesis of the phosphorylation site. Compared with purified wild-type and S209A MAO A proteins, the S209G MAO A mutant shows 10fold reduced kcat values and 10fold increased Km values compared to the wild-type enzymesignificant differences in covalent flavin fluorescence yield, circular dichroism spectra and thermal stability); Homo sapiens [Wang 2009a]
- T354S (LG-F-B5, no activity with 1,2,3,4-tetrahydro-1-phenylisoquinoline); Aspergillus niger [Li 2017]
- W230I/T354S/W430R (LG-F-B7, the mutant enzyme accepts the bulky substrate 1,2,3,4-tetrahydro-1-phenylisoquinoline with a specific activity of 0.3 U/mg); Aspergillus niger [Li 2017]
- W230I/T354S/W430R/M242R/Y365V (LG-J-B4, specific activity towards 1,2,3,4-tetrahydro-1-phenylisoquinoline is improved more than 2fold as compared to mutant enzyme W230I/T354S/W430R); Aspergillus niger [Li 2017]
- W230I/W430R (LG-F-B6, mutations change the size and thus shape of the active site pocket so that 1,2,3,4-tetrahydro-1-phenylisoquinoline is accepted with notable activity); Aspergillus niger [Li 2017]
- W230R/W430C (LG-F-G6, specific activity towards 1,2,3,4-tetrahydro-1-methylisoquinoline is improved 6fold by mutant enzyme W230R/W430C/C214L as compared to mutant enzyme W230R/W430C); Aspergillus niger [Li 2017]
- W230R/W430C/C214L (LG-I-D11, specific activity towards 1,2,3,4-tetrahydro-1-methylisoquinoline is improved 6fold as compared to mutant enzyme W230R/W430C, it is also active with 1,2,3,4-tetrahydro-1-phenylisoquinoline. When deracemizing 1,2,3,4-tetrahydro-1-methylisoquinoline on a preparative scale, the MAO-N variant allows access to the (S)-enantiomer. It also shows good activity in the preparation of (S)-1,2,3,4-tetrahydro-1-ethylisoquinoline and (S)-1,2,3,4-tetrahydro-1-isopropylisoquinoline on a preparative scale); Aspergillus niger [Li 2017]
- W388A (no activity with phenylethylamine); Homo sapiens [Geha 2002]
- W397A (no detectable activity with serotonin); Homo sapiens [Geha 2002]
- Y398F (3.5fold increase in Km-value for phenylethylamine, 7.9fold increase in IC50-value for clorgyline, 15.5fold increase in IC50-value for deprenyl); Homo sapiens [Geha 2002]
- Y398S (no activity with phenylethylamine); Homo sapiens [Geha 2002]
- Y402A (decrease in activity not significant, decrease in the FAD incorporation); Rattus norvegicus [Ma 2002]
- Y402F (decrease in activity not significant); Rattus norvegicus [Ma 2002]
- Y402F (the ratio of turnover number to Km-value for serotonin is 3.4fold lower than that of the mutant enzyme, the ratio of turnover number to Km-value for phenylethylamine is 3.3fold lower than that of the wild-type enzyme, the ratio of turnover number to Km-value for tyramine is 2.1fold lower than that of the wild-type enzyme, the ratio of turnover number to KM-value for tryptamine is 2.1fold lower than that of the wild-type enzyme); Rattus norvegicus [Ma 2002]
- Y403A (the ratio of turnover number to Km-value for serotonin is 95.6fold lower than that of the mutant enzyme, the ratio of turnover number to Km-value for phenylethylamine is 210fold lower than that of the wild-type enzyme, the ratio of turnover number to Km-value for tyramine is 170fold lower than that of the wild-type enzyme, the ratio of turnover number to KM-value for tryptamine is 91fold lower than that of the wild-type enzyme. Mutant enzyme is sensitive to trypsin treatment, while the wild-type enzyme is resistant); Rattus norvegicus [Ma 2002]
- Y407A (mutation leads to almost complete loss of catalytic activity for serotonin, phenylethylamine, tyramine and tryptamine. Mutant enzyme is sensitive to trypsin treatment, while the wild-type enzyme is resistant); Rattus norvegicus [Ma 2002]
- Y407A (no activity with serotonin, phenylethylamine, tyramine, low activity with tryptamine, decrease in the FAD incorporation); Rattus norvegicus [Ma 2002]
- Y407F (1.4fold increase in Km-value for serotonin, 1.9fold increase in IC50-value for clorgyline, 10.9fold increase in IC50-value for deprenyl); Homo sapiens [Geha 2002]
- Y407F (Km for kynuramine not altered, higher Km for benzylamine analogue); Homo sapiens [Nandigama 2001]
- Y407F (little changes in Km for all substrates); Rattus norvegicus [Ma 2002]
- Y407F (the ratio of turnover number to Km-value for serotonin is 2.6fold lower than that of the mutant enzyme, the ratio of turnover number to Km-value for phenylethylamine is 4.3fold lower than that of the wild-type enzyme, the ratio of turnover number to Km-value for tyramine is 2.7fold lower than that of the wild-type enzyme, the ratio of turnover number to KM-value for tryptamine is 1.3fold lower than that of the wild-type enzyme); Rattus norvegicus [Ma 2002]
- Y407S (no detectable activity with serotonin); Homo sapiens [Geha 2002]
- Y410A (decrease in activity not significant); Rattus norvegicus [Ma 2002]
- Y410A (the ratio of turnover number to Km-value for serotonin is 7.8fold lower than that of the mutant enzyme, the ratio of turnover number to Km-value for phenylethylamine is 6fold lower than that of the wild-type enzyme, the ratio of turnover number to Km-value for tyramine is 3.4fold lower than that of the wild-type enzyme, the ratio of turnover number to KM-value for tryptamine is 3.4fold lower than that of the wild-type enzyme. Mutant enzyme is sensitive to trypsin treatment, while the wild-type enzyme is resistant); Rattus norvegicus [Ma 2002]
- Y435F (9.6fold increase in Km-value for phenylethylamine, 8.6fold increase in IC50-value for clorgyline, 130fold increase in IC50-value for deprenyl); Homo sapiens [Geha 2002]

References:
[Schilling 1995] Schilling, B.; Lerch, K. Amine oxidases from Aspergillus niger: identification of a novel flavin-dependent enzyme (1995), Biochim. Biophys. Acta, 1243, 529-537.
[Erwin 1967] Erwin, V.G.; Hellerman, L. Mitochondrial monoamine oxidase. I. Purification and characterization of the bovine kidney enzyme (1967), J. Biol. Chem., 242, 4230-4238.
[Newton-Vinson 2000] Newton-Vinson, P.; Hubalek, F.; Edmondson, D.E. High-level expression of human liver monoamine oxidase B in Pichia pastoris (2000), Protein Expr. Purif., 20, 334-345.
[Li 2002] Li, M.; Hubalek, F.; Newton-Vinson, P.; Edmondson, D.E. High-level expression of human liver monoamine oxidase A in Pichia pastoris: comparison with the enzyme expressed in Saccharomyces cerevisiae (2002), Protein Expr. Purif., 24, 152-162.
[Nandigama 2001] Nandigama, R.K.; Miller, J.R.; Edmondson, D.E. Loss of serotonin oxidation as a component of the altered substrate specificity in the Y444F mutant of recombinant human liver MAO A (2001), Biochemistry, 40, 14839-14846.
[Balsa 1991] Balsa, D.; Fernandez-Alverez, E.; Tipton, K.F.; Unzeta, M. Monoamine oxidase inhibitory potencies and selectivities of 2-[N-(2-propynyl)-aminomethyl]-1-methyl indole derivatives (1991), Biochem. Soc. Trans., 19, 215-218.
[Ramsay 1991a] Ramsay, R.R.; Singer, T.P. The kinetic mechanisms of monoamine oxidases A and B (1991), Biochem. Soc. Trans., 19, 219-223.
[Ma 2002] Ma, J.; Ito, A. Tyrosine residues near the FAD binding site are critical for FAD binding and for the maintenance of the stable and active conformation of rat monoamine oxidase A (2002), J. Biochem., 131, 107-111.
[Oreland 1971] Oreland, L. Purification and properties of pig liver mitochondrial monoamine oxidase (1971), Arch. Biochem. Biophys., 146, 410-412.
[Veryovkina 1972] Veryovkina, L.V.; Samed, M.M.A.; Gorkin, V.Z. Mitochondrial monoamine oxidase of rat liver: reversible qualitative alterations in catalytic properties (1972), Biochim. Biophys. Acta, 258, 56-70.
[Tipton 1971] Tipton, K.F.; Spires, I.P.C. The kinetics of phenethylhydrazine oxidation by monoamine oxidase (1971), Biochem. J., 125, 521-524.
[Tipton 1973] Tipton, M.F.; Houslay, M.D.; Garrett, N.J. Rapid screening assay for revertants derived from MSV-transformed cells (1973), Nature, 246, 213-214.
[Houslay 1974] Houslay, M.D.; Tipton, K.F. A kinetic evaluation of monoamine oxidase activity in rat liver mitochondrial outer membranes (1974), Biochem. J., 139, 645-652.
[Akopyan 1972] Akopyan, Z.I.; Kulygina, A.A.; Terzeman, I.I.; Gorkin, V.Z. Induced appearance of adenylate-deaminating activity in highly purified bovine liver mitochondrial monoamine oxidase (1972), Biochim. Biophys. Acta, 289, 44-56.
[Norstrand 1973] Norstrand, I.F.; Glantz, M.D. Purification and properties of human liver monoamine oxidase (1973), Arch. Biochem. Biophys., 158, 1-11.
[Dennick 1977] Dennick, R.G.; Mayer, R.J. Purification and immunochemical characterization of monoamine oxidase from rat and human liver (1977), Biochem. J., 161, 167-174.
[Stadt 1982] Stadt, M.A.; Banks, P.A.; Kobes, R.D. Purification of rat liver monoamine oxidase by octyl glucoside extraction and reconstitution (1982), Arch. Biochem. Biophys., 214, 223-230.
[Weyler 1985] Weyler, W.; Salach, J.I. Purification and properties of mitochondrial monoamine oxidase type A from human placenta (1985), J. Biol. Chem., 260, 13199-13207.
[McCauley 1978] McCauley, R. Properties of a monoamine oxidase from rat liver mitochondrial outer membranes (1978), Arch. Biochem. Biophys., 189, 8-13.
[Inagaki 1986] Inagaki, T.; Rao, N.A.; Yagi, K. Modulation by phospholipids of the activity of monoamine oxidase purified from pig liver (1986), J. Biochem., 100, 597-603.
[Pohl 1983] Pohl, B.; Schmidt, W. Comparative studies of purified and reconstituted monoamine oxidase from bovine liver mitochondria (1983), Biochim. Biophys. Acta, 731, 338-345.
[Balsa 1989] Balsa, M.D.; Gomez, N.; Unzeta, M. Characterization of monoamine oxidase activity present in human granulocytes and lymphocytes (1989), Biochim. Biophys. Acta, 992, 140-144.
[Dugal 1977] Dugal, B.S. Localization, purification and substrate specificity of monoamine oxidase (1977), Biochim. Biophys. Acta, 480, 56-69.
[Youdim 1987] Youdim, M.B.H.; Tenne, M. Assay and purification of liver monoamine oxidase (1987), Methods Enzymol., 142, 617-627.
[Ramsay 1991b] Ramsay, R.R. Kinetic mechanism of monoamine oxidase A (1991), Biochemistry, 30, 4624-4629.
[Husain 1982] Husain, M.; Edmondson, D.E.; Singer, T.P. Kinetic studies on the catalytic mechanism of liver monoamine oxidase (1982), Biochemistry, 21, 595-600.
[Lindström 1974] Lindström, A.; Olsson, B.; Petterson, G.; Szymanska, J. Kinetics of the interaction between pig-plasma benzylamine oxidase and various monoamines (1974), Eur. J. Biochem., 47, 99-105.
[Weyler 1981] Weyler, W.; Salach, J.I. Iron content and spectral properties of highly purified bovine liver monoamine oxidase (1981), Arch. Biochem. Biophys., 212, 147-153.
[Salach 1979] Salach, J.I. Monoamine oxidase from beef liver mitochondria: simplified isolation procedure, properties, and determination of its cysteinyl flavin content (1979), Arch. Biochem. Biophys., 192, 128-137.
[Minamiura 1978] Minamiura, N.; Yasunobu, K.T. Bovine liver monoamine oxidase. A modified purification procedure and preliminary evidence for two subunits and one FAD (1978), Arch. Biochem. Biophys., 189, 481-489.
[Gottowik 1993] Gottowik, J.; Cesura, A.M.; Malherbe, P.; Lang, G.; Da Prada, M. Characterization of wild-type and mutant forms of human monoamine oxidase A and B expressed in a mammalian cell line (1993), FEBS Lett., 317, 152-156.
[Hiro 1996] Hiro, I.; Tsugeno, Y.; Hirashiki, I.; Ogata, F.; Ito, A. Characterization of rat monoamine oxidase A with noncovalently-bound FAD expressed in yeast cells (1996), J. Biochem., 120, 759-765.
[Sablin 1998] Sablin, S.O.; Ramsay, R.R. Monoamine oxidase contains a redox-active disulfide (1998), J. Biol. Chem., 273, 14074-14076.
[Ramsay 2002] Ramsay, R.R.; Hunter, D.J. Inhibitors alter the spectrum and redox properties of monoamine oxidase A (2002), Biochim. Biophys. Acta, 1601, 178-184.
[Edmondson 2004] Edmondson, D.E.; Mattevi, A.; Binda, C.; Li, M.; Hubalek, F. Structure and mechanism of monoamine oxidase (2004), Curr. Med. Chem., 11, 1983-1993.
[Ucar 2002] Ucar, G. Substrate specificities of monoamine oxidase isoforms (2002), FABAD J. Pharm. Sci., 27, 149-156.
[Ramonet 2003] Ramonet, D.; Rodriguez, M.; Saura, J.; Lizcano, J.M.; Romera, M.; Unzeta, M.; Finch, C.; Billett, E.; Mahy, N. Localization of monoamine oxidase A and B and semicarbazide-sensitive amine oxidase in human peripheral tissues (2003), Inflammopharmacology, 11, 111-117.
[Lee 2002] Lee, Y.; Ling, K.Q.; Lu, X.; Silverman, R.B.; Shepard, E.M.; Dooley, D.M.; Sayre, L.M. 3-Pyrrolines are mechanism-based inactivators of the quinone-dependent amine oxidases but only substrates of the flavin-dependent amine oxidases (2002), J. Am. Chem. Soc., 124, 12135-12143.
[Geha 2002] Geha, R.M.; Chen, K.; Wouters, J.; Ooms, F.; Shih, J.C. Analysis of conserved active site residues in monoamine oxidase A and B and their three-dimensional molecular modeling (2002), J. Biol. Chem., 277, 17209-17216.
[Binda 2004b] Binda, C.; Hubalek, F.; Li, M.; Herzig, Y.; Sterling, J.; Edmondson, D.E.; Mattevi, A. Crystal structures of monoamine oxidase B in complex with four inhibitors of the N-propargylaminoindan class (2004), J. Med. Chem., 47, 1767-1774.
[Guimaraes 2003] Guimaraes, J.T.; Vindis, C.; Soares-da-Silva, P.; Parini, A. Differential substrate specificity of monoamine oxidase in the rat heart and renal cortex (2003), Life Sci., 73, 955-967.
[Binda 2002] Binda, C.; Newton-Vinson, P.; Hubalek, F.; Edmondson, D.E.; Mattevi, A. Structure of human monoamine oxidase B, a drug target for the treatment of neurological disorders (2002), Nat. Struct. Biol., 9, 22-26.
[Dittmann 2004] Dittmann, K.; Riese, U.; Hamburger, M. HPLC-based bioactivity profiling of plant extracts: a kinetic assay for the identification of monoamine oxidase-A inhibitors using human recombinant monoamine oxidase-A (2004), Phytochemistry, 65, 2885-2891.
[Binda 2003] Binda, C.; Li, M.; Hubalek, F.; Restelli, N.; Edmondson, D.E.; Mattevi, A. Insights into the mode of inhibition of human mitochondrial monoamine oxidase B from high-resolution crystal structures (2003), Proc. Natl. Acad. Sci. USA, 100, 9750-9755.
[Ucar 2005] Ucar, G.; Tas, C.; Tuemer, A. Monoamine oxidase inhibitory activities of the scorpion Mesobuthus gibbosus (Buthidae) venom peptides (2005), Toxicon, 45, 43-52.
[Jones 2005] Jones, T.Z.; Fleming, P.; Eyermann, C.J.; Gravestock, M.B.; Ramsay, R.R. Orientation of oxazolidinones in the active site of monoamine oxidase (2005), Biochem. Pharmacol., 70, 407-416.
[Ochiai 2006] Ochiai, Y.; Itoh, K.; Sakurai, E.; Adachi, M.; Tanaka, Y. Substrate selectivity of monoamine oxidase A, monoamine oxidase B, diamine oxidase, and semicarbazide-sensitive amine oxidase in COS-1 expression systems (2006), Biol. Pharm. Bull., 29, 2362-2366.
[Vintem 2005] Vintem, A.P.; Price, N.T.; Silverman, R.B.; Ramsay, R.R. Mutation of surface cysteine 374 to alanine in monoamine oxidase A alters substrate turnover and inactivation by cyclopropylamines (2005), Bioorg. Med. Chem., 13, 3487-3495.
[Rimoldi 2005] Rimoldi, J.M.; Puppali, S.G.; Isin, E.; Bissel, P.; Khalil, A.; Castagnoli, N. A novel and selective monoamine oxidase B substrate (2005), Bioorg. Med. Chem., 13, 5808-5813.
[Vlok 2006] Vlok, N.; Malan, S.F.; Castagnoli, N.; Bergh, J.J.; Petzer, J.P. Inhibition of monoamine oxidase B by analogues of the adenosine A2A receptor antagonist (E)-8-(3-chlorostyryl)caffeine (CSC) (2006), Bioorg. Med. Chem., 14, 3512-3521.
[Hubalek 2005] Hubalek, F.; Binda, C.; Khalil, A.; Li, M.; Mattevi, A.; Castagnoli, N.; Edmondson, D.E. Demonstration of isoleucine 199 as a structural determinant for the selective inhibition of human monoamine oxidase B by specific reversible inhibitors (2005), J. Biol. Chem., 280, 15761-15766.
[Ou 2006] Ou, X.M.; Chen, K.; Shih, J.C. Glucocorticoid and androgen activation of monoamine oxidase A is regulated differently by R1 and Sp1 (2006), J. Biol. Chem., 281, 21512-21525.
[Bertini 2005] Bertini, V.; Buffoni, F.; Ignesti, G.; Picci, N.; Trombino, S.; Iemma, F.; Alfei, S.; Pocci, M.; Lucchesini, F.; De Munno, A. Alkylamino derivatives of 4-aminomethylpyridine as inhibitors of copper-containing amine oxidases (2005), J. Med. Chem., 48, 664-670.
[Bortolato 2008] Bortolato, M.; Chen, K.; Shih, J.C. Monoamine oxidase inactivation: From pathophysiology to therapeutics (2008), Adv. Drug Deliv. Rev., 60, 1527-1533.
[Palaska 2008] Palaska, E.; Aydin, F.; Ucar, G.; Erol, D. Synthesis and monoamine oxidase inhibitory activities of 1-thiocarbamoyl-3,5-diphenyl-4,5-dihydro-1H-pyrazole derivatives (2008), Arch. Pharm., 341, 209-215.
[van den Berg 2007] van den Berg, D.; Zoellner, K.R.; Ogunrombi, M.O.; Malan, S.F.; TerreBlanche, G.; Castagnoli, N.; Bergh, J.J.; Petzer, J.P. Inhibition of monoamine oxidase B by selected benzimidazole and caffeine analogues (2007), Bioorg. Med. Chem., 15, 3692-3702.
[Gökhan-Kelekci 2007] Gökhan-Kelekci, N.; Yabanoglu, S.; Küepeli, E.; Salgin, U.; Özgen, O.; Ucar, G.; Ye?ilada, E.; Kendi, E.; Yesilada, A.; Bilgin, A.A. A new therapeutic approach in Alzheimer disease: some novel pyrazole derivatives as dual MAO-B inhibitors and antiinflammatory analgesics (2007), Bioorg. Med. Chem., 15, 5775-5786.
[Ogunrombi 2008] Ogunrombi, M.O.; Malan, S.F.; Terreblanche, G.; Castagnoli, N.; Bergh, J.J.; Petzer, J.P. Structure-activity relationships in the inhibition of monoamine oxidase B by 1-methyl-3-phenylpyrroles (2008), Bioorg. Med. Chem., 16, 2463-2472.
[Wu 2007] Wu, Y.H.; Fischer, D.F.; Swaab, D.F. A promoter polymorphism in the monoamine oxidase A gene is associated with the pineal MAOA activity in Alzheimers disease patients (2007), Brain Res., 1167, 13-19.
[Hampp 2008] Hampp, G.; Ripperger, J.A.; Houben, T.; Schmutz, I.; Blex, C.; Perreau-Lenz, S.; Brunk, I.; Spanagel, R.; Ahnert-Hilger, G.; Meijer, J.H.; Albrecht, U. Regulation of monoamine oxidase A by circadian-clock components implies clock influence on mood (2008), Curr. Biol., 18, 678-683.
[Kay 2007] Kay, C.W.; El Mkami, H.; Molla, G.; Pollegioni, L.; Ramsay, R.R. Characterization of the covalently bound anionic flavin radical in monoamine oxidase A by electron paramagnetic resonance (2007), J. Am. Chem. Soc., 129, 16091-16097.
[Olsen 2008] Olsen, H.T.; Stafford, G.I.; van Staden, J.; Christensen, S.B.; Jaeger, A.K. Isolation of the MAO-inhibitor naringenin from Mentha aquatica L (2008), J. Ethnopharmacol., 117, 500-502.
[Nordquist 2007] Nordquist, N.; Oreland, L. Monoallelic expression of MAO-A in skin fibroblasts (2007), J. Neural Transm., 114, 713-716.
[Sunal 2007] Sunal, S.G.; Yabanoglu, S.; Yesilada, A.; Ucar, G. Monoamine oxidase inhibitory activities of novel 3,4-dihydroquinolin-(1H)-2-one derivatives (2007), J. Neural Transm., 114, 717-719.
[Ogunrombi 2007] Ogunrombi, M.O.; Malan, S.F.; TerreBlanche, G.; Castagnoli, K.; Castagnoli, N.; Bergh, J.J.; Petzer, J.P. Neurotoxicity studies with the monoamine oxidase B substrate 1-methyl-3-phenyl-3-pyrroline (2007), Life Sci., 81, 458-467.
[Gabilondo 2008] Gabilondo, A.M.; Hostalot, C.; Garibi, J.M.; Meana, J.J.; Callado, L.F. Monoamine oxidase B activity is increased in human gliomas (2008), Neurochem. Int., 52, 230-234.
[Ramadan 2007] Ramadan, Z.B.; Wrang, M.L.; Tipton, K.F. Species differences in the selective inhibition of monoamine oxidase (1-methyl-2-phenylethyl)hydrazine and its potentiation by cyanide (2007), Neurochem. Res., 32, 1783-1790.
[Upadhyay 2008c] Upadhyay, A.K.; Borbat, P.P.; Wang, J.; Freed, J.H.; Edmondson, D.E. Determination of the oligomeric states of human and rat monoamine oxidases in the outer mitochondrial membrane and octyl beta-D-glucopyranoside micelles using pulsed dipolar electron spin resonance spectroscopy (2008), Biochemistry, 47, 1554-1566.
[Binda 2008] Binda, C.; Wang, J.; Li, M.; Hubalek, F.; Mattevi, A.; Edmondson, D.E. Structural and mechanistic studies of arylalkylhydrazine inhibition of human monoamine oxidases A and B (2008), Biochemistry, 47, 5616-5625.
[Gooden 2008] Gooden, D.M.; Schmidt, D.M.; Pollock, J.A.; Kabadi, A.M.; McCafferty, D.G. Facile synthesis of substituted trans-2-arylcyclopropylamine inhibitors of the human histone demethylase LSD1 and monoamine oxidases A and B (2008), Bioorg. Med. Chem. Lett., 18, 3047-3051.
[Van der Walt 2009] Van der Walt, E.M.; Milczek, E.M.; Malan, S.F.; Edmondson, D.E.; Castagnoli, N.; Bergh, J.J.; Petzer, J.P. Inhibition of monoamine oxidase by (E)-styrylisatin analogues (2009), Bioorg. Med. Chem. Lett., 19, 2509-2513.
[Zhao 2009] Zhao, H.; Flamand, V.; Peehl, D.M. Anti-oncogenic and pro-differentiation effects of clorgyline, a monoamine oxidase A inhibitor, on high grade prostate cancer cells (2009), BMC Med. Genomics, 2, 55.
[Wu 2009] Wu, J.B.; Chen, K.; Li, Y.; Lau, Y.F.; Shih, J.C. Regulation of monoamine oxidase A by the SRY gene on the Y chromosome (2009), FASEB J., 23, 4029-4038.
[Dunn 2008] Dunn, R.V.; Marshall, K.R.; Munro, A.W.; Scrutton, N.S. The pH dependence of kinetic isotope effects in monoamine oxidase A indicates stabilization of the neutral amine in the enzyme-substrate complex (2008), FEBS J., 275, 3850-3858.
[Wang 2009a] Wang, J.; Harris, J.; Mousseau, D.D.; Edmondson, D.E. Mutagenic probes of the role of Ser209 on the cavity shaping loop of human monoamine oxidase A (2009), FEBS J., 276, 4569-4581.
[Milczek 2008] Milczek, E.M.; Bonivento, D.; Binda, C.; Mattevi, A.; McDonald, I.A.; Edmondson, D.E. Structural and mechanistic studies of mofegiline inhibition of recombinant human monoamine oxidase B (2008), J. Med. Chem., 51, 8019-8026.
[Sallinen 2009] Sallinen, V.; Sundvik, M.; Reenilae, I.; Peitsaro, N.; Khrustalyov, D.; Anichtchik, O.; Toleikyte, G.; Kaslin, J.; Panula, P. Hyperserotonergic phenotype after monoamine oxidase inhibition in larval zebrafish (2009), J. Neurochem., 109, 403-415.
[Perez-Neri 2009] Perez-Neri, I.; Montes, S.; Rios, C. Inhibitory effect of dehydroepiandrosterone on brain monoamine oxidase activity: in vivo and in vitro studies (2009), Life Sci., 85, 652-656.
[Yoo 2009] Yoo, H.J.; Lee, S.K.; Park, M.; Cho, I.H.; Hyun, S.H.; Lee, J.C.; Yang, S.Y.; Kim, S.A. Family- and population-based association studies of monoamine oxidase A and autism spectrum disorders in Korean (2009), Neurosci. Res., 63, 172-176.
[Petzer 2009] Petzer, J.P.; Castagnoli, N.; Schwarzschild, M.A.; Chen, J.F.; Van der Schyf, C.J. Dual-target-directed drugs that block monoamine oxidase B and adenosine A(2A) receptors for Parkinsons disease (2009), Neurotherapeutics, 6, 141-151.
[Wang 2009b] Wang, J.; Edmondson, D.E. High-level expression and purification of rat monoamine oxidase A (MAO A) in Pichia pastoris: comparison with human MAO A (2009), Protein Expr. Purif., 70, 211-217.
[Real 2009] Real, C.; Seif, I.; Adrien, J.; Escourrou, P. Ondansetron and fluoxetine reduce sleep apnea in mice lacking monoamine oxidase A (2009), Respir. Physiol. Neurobiol., 168, 230-238.
[Saba 2009] Saba, W.; Valette, H.; Peyronneau, M.A.; Bramoulle, Y.; Coulon, C.; Curet, O.; George, P.; Dolle, F.; Bottlaender, M. [(11)C]SL25.1188, a new reversible radioligand to study the monoamine oxidase type B with PET: preclinical characterisation in nonhuman primate (2009), Synapse, 64, 61-69.
[Iagodina 2008] Iagodina, O. Comparative study of catalytic properties of mink and rat liver monoamine oxidase (2008), Zh. Evol. Biokhim. Fiziol., 44, 570-576.
[Shen 2010] Shen, H.W.; Wu, C.; Jiang, X.L.; Yu, A.M. Effects of monoamine oxidase inhibitor and cytochrome P450 2D6 status on 5-methoxy-N,N-dimethyltryptamine metabolism and pharmacokinetics (2010), Biochem. Pharmacol., 80, 122-128.
[Edmondson 2009] Edmondson, D.E.; Binda, C.; Wang, J.; Upadhyay, A.K.; Mattevi, A. Molecular and mechanistic properties of the membrane-bound mitochondrial monoamine oxidases (2009), Biochemistry, 48, 4220-4230.
[Manley-King 2009] Manley-King, C.I.; TerreBlanche, G.; Castagnoli, N.; Bergh, J.J.; Petzer, J.P. Inhibition of monoamine oxidase B by N-methyl-2-phenylmaleimides (2009), Bioorg. Med. Chem., 17, 3104-3110.
[Goekhan-Kelekci 2009] Goekhan-Kelekci, N.; Simsek, O.O.; Ercan, A.; Yelekci, K.; Sahin, Z.S.; I?ik, S.; Ucar, G.; Bilgin, A.A. Synthesis and molecular modeling of some novel hexahydroindazole derivatives as potent monoamine oxidase inhibitors (2009), Bioorg. Med. Chem., 17, 6761-6772.
[Strydom 2010] Strydom, B.; Malan, S.F.; Castagnoli, N.; Bergh, J.J.; Petzer, J.P. Inhibition of monoamine oxidase by 8-benzyloxycaffeine analogues (2010), Bioorg. Med. Chem., 18, 1018-1028.
[Chimenti 2010a] Chimenti, F.; Secci, D.; Bolasco, A.; Chimenti, P.; Granese, A.; Carradori, S.; Maccioni, E.; Cardia, M.C.; Yanez, M.; Orallo, F.; Alcaro, S.; Ortuso, F.; Cirilli, R.; Ferretti, R.; Distinto, S.; Kirchmair, J.; Langer, T. Synthesis, semipreparative HPLC separation, biological evaluation, and 3D-QSAR of hydrazothiazole derivatives as human monoamine oxidase B inhibitors (2010), Bioorg. Med. Chem., 18, 5063-5070.
[Sugimoto 2010] Sugimoto, H.; Taguchi, Y.D.; Shibata, K.; Kinemuchi, H. Molecular characteristics of a single and novel form of carp (Cyprinus carpio) monoamine oxidase (2010), Comp. Biochem. Physiol. B, 155, 266-271.
[Zhang 2012] Zhang, Y.; Livingstone, J.; Hirasawa, E. Purification and characterisation of monoamine oxidase from Avena sativa (2012), Acta Physiol. Plant., 34, 1411-1419.
[Cui 2013] Cui, Z.; Zhang, Y.; Inoue, H.; Yogo, S.; Hirasawa, E. Purification and molecular analysis of a monoamine oxidase isolated from Narcissus tazetta (2013), Biosci. Biotechnol. Biochem., 77, 1728-1733.
[Milczek 2011] Milczek, E.M.; Binda, C.; Rovida, S.; Mattevi, A.; Edmondson, D.E. The gating residues Ile199 and Tyr326 in human monoamine oxidase B function in substrate and inhibitor recognition (2011), FEBS J., 278, 4860-4869.
[Yagodina 2010] Yagodina, O.; Basova, I. Comparative enzymological study of catalytic properties of liver monoamine oxidases in frogs (2010), J. Evol. Biochem. Physiol., 46, 350-356.
[Basova 2011] Basova, I.; Yagodina, O. Catalytic characteristics of monoamine oxidase of whitefish Coregonus lavaretus ludoga (2011), J. Evol. Biochem. Physiol., 47, 321-327.
[Basova 2013a] Basova, I.; Yagodina, O. Reactivity of liver monoamine oxidase in the seal Phoca hispida ladogensis (2013), J. Evol. Biochem. Physiol., 49, 138-144.
[Yagodina 2013a] Yagodina, O.; Basova, I. Liver monoamine oxidase activity of the lamprey Lampetra fluviatilis. The substrate-inhibitor specificity (2013), J. Evol. Biochem. Physiol., 49, 53-58.
[Koc 2014] Koc, G.?.; Tan, O.U.; Ucar, G.; Yildirim, E.; Erol, K.; Palaska, E. Synthesis and monoamine oxidase inhibitory activities of some 3-(4-fluorophenyl)-5-aryl-n-substituted-4,5-dihydro-(1H)-pyrazole-1-carbothioamide derivatives (2014), Drug Res., 64, 591-598 .
[Yagodina 2013b] Yagodina, O.; Basova, I. Comparative enzymologic study of catalytical properties of liver monoamine oxidases of sturgeon fish (2013), J. Evol. Biochem. Physiol., 49, 300-308 .
[Basova 2013b] Basova, I.; Yagodina, O. Enzymologic characteristics of monoamine oxidase from liver of the skipjack tuna Katsuwonus pelamis (2013), J. Evol. Biochem. Physiol., 49, 562-569 .
[Basova 2015] Basova, I.; Basova, N.; Yagodina, O. Catalytic properties of liver monoamine oxidase in the chum salmon Oncorhynchus keta (2015), J. Evol. Biochem. Physiol., 51, 370-377 .
[Chaudhuri 2013] Chaudhuri, A.D.; Yelamanchili, S.V.; Fox, H.S. MicroRNA-142 reduces monoamine oxidase A expression and activity in neuronal cells by downregulating SIRT1 (2013), PLoS ONE, 8, e79579 .
[Herter 2018] Herter, S.; Medina, F.; Wagschal, S.; Benhaaim, C.; Leipold, F.; Turner, N. Mapping the substrate scope of monoamine oxidase (MAO-N) as a synthetic tool for the enantioselective synthesis of chiral amines (2018), Bioorg. Med. Chem., 26, 1338-1346 .
[Li 2017] Li, G.; Yao, P.; Gong, R.; Li, J.; Liu, P.; Lonsdale, R.; Wu, Q.; Lin, J.; Zhu, D.; Reetz, M. Simultaneous engineering of an enzymes entrance tunnel and active site The case of monoamine oxidase MAO-N (2017), Chem. Sci., 8, 4093-4099 .